# NPC 17731
Type: peptide

Targets:
- B1 receptor [BDKRB1] (antagonist; pKi 6.9; human; PMID 8995263)
- B2 receptor [BDKRB2] (antagonist; pKi 8.1; human; PMID 8995263)